Reaction: S-adenosyl-L-homocysteine + a menaquinol = S-adenosyl-L-methionine + a 2-demethylmenaquinol
Not balanced or not checked.
Compounds:
- S-adenosyl-L-homocysteine (MNXM1102167; chebi:57856), C14H20N6O5S, charge 0, SMILES NC1=NC=NC2=C1N=CN2[C@@H]1O[C@H](CSCC[C@H]([NH3+])C(=O)[O-])[C@@H](O)[C@H]1O
- a menaquinol (MNXM736185; metacycM:Menaquinols), C16H17O2*, charge 0, SMILES [*]C/C(C)=C/CC1=C(C)C(O)=C2C=CC=CC2=C1O
- S-adenosyl-L-methionine (MNXM1363767; chebi:59789), C15H23N6O5S, charge 1, SMILES C[S+](CC[C@H]([NH3+])C(=O)[O-])C[C@H]1O[C@@H](N2C=NC3=C2N=CN=C3N)[C@H](O)[C@@H]1O
- a 2-demethylmenaquinol (MNXM731617; metacycM:Demethylmenaquinols), C15H15O2*, charge 0, SMILES [*]C/C(C)=C/CC1=CC(O)=C2C=CC=CC2=C1O

The same reaction in each source database:
- MetaCyc: S-adenosyl-L-methionine + a 2-demethylmenaquinol => a menaquinol + S-adenosyl-L-homocysteine + H+
- ModelSEED: S-Adenosyl-L-methionine + Demethylmenaquinols = S-Adenosyl-homocysteine + H+ + Menaquinols

Names: demethylmenaquinone methyltransferase
EC numbers: 2.1.1.163 (demethylmenaquinone methyltransferase)
Source identifiers: MetaCyc RXN-11046, ModelSEED rxn44172
MetaNetX MNXR151957
